taxane oxetanase 1
Rhea reaction RHEA:84847

Enzyme classification: EC 1.14.14.191, taxane oxetanase 1
Equation: taxa-4(20),11-diene-2alpha,5alpha,7beta,9alpha,10beta,13alpha-hexayl hexaacetate + reduced [NADPH--hemoprotein reductase] + O2 = 1-dehydroxybaccatin IV + oxidized [NADPH--hemoprotein reductase] + H2O + H(+)
Left side:
- taxa-4(20),11-diene-2alpha,5alpha,7beta,9alpha,10beta,13alpha-hexayl hexaacetate [taxa-4(20),11-diene-2α,5α,7β,9α,10β,13α-hexayl hexaacetate]: CHEBI:234002; formula C32H44O12, charge 0; SMILES C=C1[C@@H](OC(C)=O)C[C@H](OC(C)=O)[C@@]2(C)[C@@H](OC(C)=O)[C@H](OC(C)=O)C3=C(C)[C@@H](OC(C)=O)C[C@@H]([C@@H](OC(C)=O)[C@H]12)C3(C)C
- reduced [NADPH--hemoprotein reductase]: GENERIC:11964; reactive part FMNH2 (CHEBI:57618)
- O2 [dioxygen]: CHEBI:15379; formula O2, charge 0; SMILES O=O
Right side:
- 1-dehydroxybaccatin IV: CHEBI:234001; formula C32H44O13, charge 0; SMILES CC(=O)O[C@H]1[C@@H]2[C@]3(OC(C)=O)CO[C@@H]3C[C@H](OC(C)=O)[C@@]2(C)[C@@H](OC(C)=O)[C@H](OC(C)=O)C2=C(C)[C@@H](OC(C)=O)C[C@@H]1C2(C)C
- oxidized [NADPH--hemoprotein reductase]: GENERIC:11965; reactive part FMN (CHEBI:58210)
- H2O [water]: CHEBI:15377; formula H2O, charge 0; SMILES O
- H(+) [hydron]: CHEBI:15378; formula H, charge 1; SMILES [H+]
Reaction SMILES (left to right): [H][C@]12C[C@H](OC(C)=O)C(C)=C([C@@H](OC(C)=O)[C@H](OC(C)=O)[C@]3(C)[C@@H](OC(C)=O)C[C@H](OC(C)=O)C(=C)[C@@]3([H])[C@@H]1OC(C)=O)C2(C)C.CC1=C(C)C=C2C(=C1)NC1=C(NC(=O)NC1=O)N2C[C@H](O)[C@H](O)[C@H](O)COP(=O)([O-])[O-].O=O>>[H][C@]12[C@H](OC(C)=O)[C@]3([H])C[C@H](OC(C)=O)C(C)=C([C@@H](OC(C)=O)[C@H](OC(C)=O)[C@]1(C)[C@@H](OC(C)=O)C[C@H]1OC[C@]12OC(C)=O)C3(C)C.CC1=C(C)C=C2C(=C1)/N=C1/C(=O)[N-]C(=O)N=C1N2C[C@H](O)[C@H](O)[C@H](O)COP(=O)([O-])[O-].[H]O[H].[H+]
Status: approved, chemically balanced.

Enzymes curated in Swiss-Prot (1 proteins, 1 organisms):
- Taxus chinensis (Chinese yew) (Taxus wallichiana var. chinensis): TOT1, Taxane oxetanase 1 (A0AA38FCJ6; physiological direction left-to-right; experimental; PMID:38271490)

Literature: PMID:38271490
